Pathway: L-tryptophan biosynthesis
Organism: Pectobacterium carotovorum subsp. carotovorum (strain PC1)

Class: Amino-acid biosynthesis

Sub-pathway: L-tryptophan from chorismate
Step 2 of 5: Anthranilate phosphoribosyltransferase, gene trpD (PC1_2005), UniProt C6DGZ7, EC 2.4.2.18
  N-(5-phospho-beta-D-ribosyl)anthranilate + diphosphate = 5-phospho-alpha-D-ribose 1-diphosphate + anthranilate [RHEA:11768]
  Cofactors: Mg(2+)
  Function: Catalyzes the transfer of the phosphoribosyl group of 5-phosphorylribose-1-pyrophosphate (PRPP) to anthranilate to yield N-(5'-phosphoribosyl)-anthranilate (PRA).
  Evidence for the pathway: by sequence model
Step 5 of 5: Tryptophan synthase alpha chain, gene trpA (PC1_2002), UniProt C6DGZ4, EC 4.2.1.20
  (1S,2R)-1-C-(indol-3-yl)glycerol 3-phosphate + L-serine = D-glyceraldehyde 3-phosphate + L-tryptophan + H2O [RHEA:10532]
  Function: The alpha subunit is responsible for the aldol cleavage of indoleglycerol phosphate to indole and glyceraldehyde 3-phosphate.
  Evidence for the pathway: by sequence model
Step 5 of 5: Tryptophan synthase beta chain, gene trpB (PC1_2003), UniProt C6DGZ5, EC 4.2.1.20
  (1S,2R)-1-C-(indol-3-yl)glycerol 3-phosphate + L-serine = D-glyceraldehyde 3-phosphate + L-tryptophan + H2O [RHEA:10532]
  Cofactors: pyridoxal 5'-phosphate
  Evidence for the pathway: by sequence model
